Class: voltage-gated ion channel

Ligands:
1. NS1643 (activator; pEC50 4.9; human; PMID 17610913)
2. E4031 (channel blocker; pKd 6.9; rat; PMID 9390998)
3. γ-KTx1.7 (gating inhibitor; pKd 8.8; human; PMID 18338253)
4. BeKm-1 (gating inhibitor; pKd 8.1; rat; PMID 9390998)
5. ErgTx-1 (gating inhibitor, inhibition; pKd 6.7; human; PMID 6497878)
6. ErgTx-1 (gating inhibitor; pKd 8.5; rat; PMID 9390998)

Target: Kv11.2
Family: Voltage-gated potassium channels (Kv)
Genes: human KCNH6; mouse Kcnh6; rat Kcnh6